MNXR142612: 1-acylglycerophosphoethanolamine O-acyltransferase (18:0/18:1(9Z))

Reaction: Phosphatidylethanolamine (18:0/18:1(9Z)) (MNXM146442) + CoA (MNXM727276) = 1-octadecanoyl-sn-glycero-3-phosphoethanolamine (MNXM722840) + (9Z)-octadecenoyl-coa (MNXM728573)
Not balanced or not checked.
Compounds:
- Phosphatidylethanolamine (18:0/18:1(9Z)) (MNXM146442; biggM:pe1801819Z)
- CoA (MNXM727276; chebi:57287), C21H32N7O16P3S, charge -4, SMILES CC(C)(COP(=O)([O-])OP(=O)([O-])OC[C@H]1O[C@@H](N2C=NC3=C2N=CN=C3N)[C@H](O)[C@@H]1OP(=O)([O-])[O-])[C@@H](O)C(=O)NCCC(=O)NCCS
- 1-octadecanoyl-sn-glycero-3-phosphoethanolamine (MNXM722840; chebi:75036), C23H48NO7P, charge 0, SMILES CCCCCCCCCCCCCCCCCC(=O)OC[C@@H](O)COP(=O)([O-])OCC[NH3+]
- (9Z)-octadecenoyl-coa (MNXM728573; biggM:ocdce9coa)

The same reaction in each source database:
- BiGG 1AGPEAT1801819Z (1-acylglycerophosphoethanolamine O-acyltransferase (18:0/18:1(9Z))): Coenzyme A + Phosphatidylethanolamine (18:0/18:1(9Z)) = 1-Acyl-sn-glycero-3-phosphoethanolamine (n-C18:0) + (9Z)-octadecenoyl-coa
